Fhl3 (MGI:MGI:1341092)
Organism: Mus musculus
Type: Gene Ontology causal activity model

Annotated activities:
- Fhl3 has actin binding [PMID 12704194]
- Fhl3 acts causally upstream of or within actin cytoskeleton organization [PMID 12704194]
Other statements:
- Fhl3 (located in Z disc (part of soleus)) [PMID 12704194]
- Fhl3 (located in nucleus) [PMID 12704194]
- Fhl3 (located in stress fiber) [PMID 12704194]